# Fibrillin-2 (gene FBN2, UniProt Q61555, HMDBP13391)

Organism: Mus musculus
Specific function: Fibrillins are structural components of 10-12 nm extracellular calcium-binding microfibrils, which occur either in association with elastin or in elastin-free bundles. Fibrillin-2-containing microfibrils regulate the early process of elastic fiber assembly. Regulates osteoblast maturation by controlling TGF-beta bioavailability and calibrating TGF-beta and BMP levels, respectively (PubMed:20855508).
Domains: EGF_CA (PF07645), TB (PF00683), cEGF (PF12662), Fibrillin_U_N (PF18193), hEGF (PF12661)

## Associated metabolites
Elastin; TGF-beta

## Gene Ontology
Biological process: camera-type eye development; sequestering of TGFbeta in extracellular matrix; embryonic limb morphogenesis; bone trabecula formation; positive regulation of osteoblast differentiation; positive regulation of bone mineralization; anatomical structure morphogenesis; limb morphogenesis; embryonic eye morphogenesis
Cellular component: extracellular matrix; collagen-containing extracellular matrix; extracellular region; microfibril
Molecular function: extracellular matrix structural constituent; calcium ion binding

## References
PMID 19468303, PMID 7744963, PMID 8307578, PMID 11470817, PMID 16407178, PMID 24039232